ModelSEED biochemistry: compounds

Bromophos-ethyl (cpd20226): formula C10H12BrCl2O3PS, charge 0, mass 393.0; SMILES CCOP(=S)(OCC)Oc1cc(Cl)c(Br)cc1Cl; InChIKey KWGUFOITWDSNQY-UHFFFAOYSA-N; KEGG C18966
Butonate (cpd20227): formula C8H14Cl3O5P, charge 0, mass 326.0; SMILES CCCC(=O)OC(C(Cl)(Cl)Cl)P(=O)(OC)OC; InChIKey BKAQXYNWONVOAX-UHFFFAOYSA-N; KEGG C18967
Carbophenothion (cpd20228): formula C11H16ClO2PS3, charge 0, mass 342.0; SMILES CCOP(=S)(OCC)SCSc1ccc(Cl)cc1; InChIKey VEDTXTNSFWUXGQ-UHFFFAOYSA-N; KEGG C18968
Chlorphoxim (cpd20229): formula C12H14ClN2O3PS, charge 0, mass 332.0; SMILES CCOP(=S)(OCC)O/N=C(\C#N)c1ccccc1Cl; InChIKey GQKRUMZWUHSLJF-NTCAYCPXSA-N; KEGG C18969
Chlorthiophos (cpd20230): formula C11H15Cl2O3PS2, charge 0, mass 360.0; SMILES CCOP(=S)(OCC)Oc1cc(Cl)c(SC)cc1Cl; InChIKey JAZJVWLGNLCNDD-UHFFFAOYSA-N; KEGG C18970
Crotoxyphos (cpd20231): formula C14H19O6P, charge 0, mass 314.0; SMILES COP(=O)(OC)O/C(C)=C/C(=O)OC(C)c1ccccc1; InChIKey XXXSILNSXNPGKG-ZHACJKMWSA-N; synonyms Crotoxyfos; KEGG C18971
Crufomate (cpd20232): formula C12H19ClNO3P, charge 0, mass 291.0; SMILES CNP(=O)(OC)Oc1ccc(C(C)(C)C)cc1Cl; InChIKey BOFHKBLZOYVHSI-UHFFFAOYSA-N; KEGG C18972
Cyanofenphos (cpd20233): formula C15H14NO2PS, charge 0, mass 303.0; SMILES CCOP(=S)(Oc1ccc(C#N)cc1)c1ccccc1; InChIKey LRNJHZNPJSPMGK-UHFFFAOYSA-N; KEGG C18973
Cyanthoate (cpd20234): formula C10H19N2O4PS, charge 0, mass 294.0; SMILES CCOP(=O)(OCC)SCC(=O)NC(C)(C)C#N; InChIKey TWDJIKFUVRYBJF-UHFFFAOYSA-N; KEGG C18974
Demephion-O (cpd20235): formula C5H13O3PS2, charge 0, mass 216.0; SMILES COP(=S)(OC)OCCSC; InChIKey IATBEFPCSHFQJS-UHFFFAOYSA-N; KEGG C18975
Demephion-S (cpd20236): formula C5H13O3PS2, charge 0, mass 216.0; SMILES COP(=O)(OC)SCCSC; InChIKey PSTWJANBJOHFQJ-UHFFFAOYSA-N; KEGG C18976
Demeton-O (cpd20237): formula C8H19O3PS2, charge 0, mass 258.0; SMILES CCOP(=S)(OCC)OCCSCC; InChIKey DGLIBALSRMUQDD-UHFFFAOYSA-N; KEGG C18977
Demeton-S (cpd20238): formula C8H19O3PS2, charge 0, mass 258.0; SMILES CCOP(=O)(OCC)SCCSCC; InChIKey GRPRVIYRYGLIJU-UHFFFAOYSA-N; KEGG C18978
Demeton-S-methylsulphon (cpd20239): formula C6H15O5PS2, charge 0, mass 262.0; SMILES CCS(=O)(=O)CCSP(=O)(OC)OC; InChIKey PZIRJMYRYORVIT-UHFFFAOYSA-N; KEGG C18979
Dimefox (cpd20240): formula C4H12FN2OP, charge 0, mass 154.0; SMILES CN(C)P(=O)(F)N(C)C; InChIKey PGJBQBDNXAZHBP-UHFFFAOYSA-N; KEGG C18980
Salithion (cpd20241): formula C8H9O3PS, charge 0, mass 216.0; SMILES COP1(=S)OCc2ccccc2O1; InChIKey OUNSASXJZHBGAI-UHFFFAOYSA-N; synonyms Dioxabenzofos; KEGG C18981
Endothion (cpd20242): formula C9H13O6PS, charge 0, mass 280.0; SMILES COc1coc(CSP(=O)(OC)OC)cc1=O; InChIKey YCAGGFXSFQFVQL-UHFFFAOYSA-N; KEGG C18982
Ethoate-methyl (cpd20243): formula C6H14NO3PS2, charge 0, mass 243.0; SMILES CCNC(=O)CSP(=S)(OC)OC; InChIKey DICRHEJCQXFJBY-UHFFFAOYSA-N; KEGG C18983
Oxydeprofos (cpd20244): formula C7H17O4PS2, charge 0, mass 260.0; SMILES CCS(=O)CC(C)SP(=O)(OC)OC; InChIKey JAYZFNIOOYPIAH-UHFFFAOYSA-N; KEGG C18984
Etrimfos (cpd20245): formula C10H17N2O4PS, charge 0, mass 292.0; SMILES CCOc1cc(OP(=S)(OC)OC)nc(CC)n1; InChIKey FGIWFCGDPUIBEZ-UHFFFAOYSA-N; KEGG C18985
Fenchlorphos (cpd20246): formula C8H8Cl3O3PS, charge 0, mass 320.0; SMILES COP(=S)(OC)Oc1cc(Cl)c(Cl)cc1Cl; InChIKey JHJOOSLFWRRSGU-UHFFFAOYSA-N; synonyms Fenclofos; Ronnel; KEGG C18986
Fonofos (cpd20247): formula C10H15OPS2, charge 0, mass 246.0; SMILES CCOP(=S)(CC)Sc1ccccc1; InChIKey KVGLBTYUCJYMND-UHFFFAOYSA-N; synonyms Dyphonate; O-ethyl S-phenyl ethylphosphonodithioate; dyfonate; KEGG C18987; MetaCyc CPD-22353
Formothion (cpd20248): formula C6H12NO4PS2, charge 0, mass 257.0; SMILES COP(=S)(OC)SCC(=O)N(C)C=O; InChIKey AIKKULXCBHRFOS-UHFFFAOYSA-N; KEGG C18988
Fosmethilan (cpd20249): formula C13H19ClNO3PS2, charge 0, mass 367.0; SMILES CCCC(=O)N(CSP(=S)(OC)OC)c1ccccc1Cl; InChIKey MVBGKYGTNGPFHT-UHFFFAOYSA-N; KEGG C18989
PB1-F2 (cpd20250): KEGG C18990
Protein P (cpd20251): synonyms Measles Phosphoprotein; KEGG C18991
Vinylidene chloride-vinyl chloride copolymer (cpd20252): formula C4H5Cl3, charge 0; synonyms Saran; KEGG C18992
2,5-Xylidine (cpd20253): formula C8H11N, charge 0, mass 121.0; SMILES Cc1ccc(C)c(N)c1; InChIKey VOWZNBNDMFLQGM-UHFFFAOYSA-N; synonyms 2,5-Dimethyl-benzenamine; KEGG C18993
Accessory protein p12I (cpd20254): KEGG C18994
P13 protein (cpd20255): KEGG C18995
Accessory protein p30II (cpd20256): KEGG C18996
Protein C (cpd20257): KEGG C18997
Non-structural protein V (cpd20258): KEGG C18998
Fosthietan (cpd20259): formula C6H12NO3PS2, charge 0, mass 241.0; SMILES CCOP(=O)(N=C1SCS1)OCC; InChIKey RHJOIOVESMTJEK-UHFFFAOYSA-N; KEGG C18999
IPSP (cpd20260): formula C9H21O3PS3, charge 0, mass 304.0; SMILES CCS(=O)CSP(=S)(OC(C)C)OC(C)C; InChIKey KOTOUBGHZHWCCJ-UHFFFAOYSA-N; KEGG C19000
Isazofos (cpd20261): formula C9H17ClN3O3PS, charge 0, mass 313.0; SMILES CCOP(=S)(OCC)Oc1nc(Cl)n(C(C)C)n1; InChIKey XRHGWAGWAHHFLF-UHFFFAOYSA-N; KEGG C19001
Iodofenphos (cpd20262): formula C8H8Cl2IO3PS, charge 0, mass 412.0; SMILES COP(=S)(OC)Oc1cc(Cl)c(I)cc1Cl; InChIKey LFVLUOAHQIVABZ-UHFFFAOYSA-N; synonyms Jodfenphos; KEGG C19002
Leptophos (cpd20263): formula C13H10BrCl2O3PS, charge 0, mass 427.0; SMILES COP(=S)(Oc1ccccc1)Oc1cc(Cl)c(Br)cc1Cl; InChIKey RKAPJVXLWIATOU-UHFFFAOYSA-N; KEGG C19003
Lythidathion (cpd20264): formula C7H13N2O4PS3, charge 0, mass 316.0; SMILES CCOc1nn(CSP(=S)(OC)OC)c(=O)s1; InChIKey FPMIAGPUNXEUCZ-UHFFFAOYSA-N; KEGG C19004
Mecarphon (cpd20265): formula C7H14NO4PS2, charge 0, mass 271.0; SMILES COC(=O)N(C)C(=O)CSP(C)(=S)OC; InChIKey PUTUPQVEMBRCAG-UHFFFAOYSA-N; KEGG C19005
Menazon (cpd20266): formula C6H12N5O2PS2, charge 0, mass 281.0; SMILES COP(=S)(OC)SCc1nc(N)nc(N)n1; InChIKey SUYHYHLFUHHVJQ-UHFFFAOYSA-N; KEGG C19006
Mephosfolan (cpd20267): formula C8H16NO3PS2, charge 0, mass 269.0; SMILES CCOP(=O)(/N=C1\SCC(C)S1)OCC; InChIKey LTQSAUHRSCMPLD-CMDGGOBGSA-N; KEGG C19007
Mipafox (cpd20268): formula C6H16FN2OP, charge 0, mass 182.0; SMILES CC(C)NP(=O)(F)NC(C)C; InChIKey UOSHUBFBCPGQAY-UHFFFAOYSA-N; KEGG C19008
Oxydisulfoton (cpd20269): formula C8H19O3PS3, charge 0, mass 290.0; SMILES CCOP(=S)(OCC)SCCS(=O)CC; InChIKey UPUGLJYNCXXUQV-UHFFFAOYSA-N; KEGG C19009
Phenkapton (cpd20270): formula C11H15Cl2O2PS3, charge 0, mass 376.0; SMILES CCOP(=S)(OCC)SCSc1cc(Cl)ccc1Cl; InChIKey GGNLTHFTYNDYNK-UHFFFAOYSA-N; KEGG C19010
Phosfolan (cpd20271): formula C7H14NO3PS2, charge 0, mass 255.0; SMILES CCOP(=O)(N=C1SCCS1)OCC; InChIKey ILBONRFSLATCRE-UHFFFAOYSA-N; KEGG C19011
Pirimiphos-ethyl (cpd20272): formula C13H24N3O3PS, charge 0, mass 333.0; SMILES CCOP(=S)(OCC)Oc1cc(C)nc(N(CC)CC)n1; InChIKey TZBPRYIIJAJUOY-UHFFFAOYSA-N; synonyms Pirimiphosethyl; KEGG C19012
Propaphos (cpd20273): formula C13H21O4PS, charge 0, mass 304.0; SMILES CCCOP(=O)(OCCC)Oc1ccc(SC)cc1; InChIKey PWYIUEFFPNVCMW-UHFFFAOYSA-N; KEGG C19013
Prothoate (cpd20274): formula C9H20NO3PS2, charge 0, mass 285.0; SMILES CCOP(=S)(OCC)SCC(=O)NC(C)C; InChIKey QTXHFDHVLBDJIO-UHFFFAOYSA-N; KEGG C19014
Schradan (cpd20275): formula C8H24N4O3P2, charge 0, mass 286.0; SMILES CN(C)P(=O)(OP(=O)(N(C)C)N(C)C)N(C)C; InChIKey SZKKRCSOSQAJDE-UHFFFAOYSA-N; synonyms Octamethyl pyrophosphortetramide; KEGG C19015
Sulprofos (cpd20276): formula C12H19O2PS3, charge 0, mass 322.0; SMILES CCCSP(=S)(OCC)Oc1ccc(SC)cc1; InChIKey JXHJNEJVUNHLKO-UHFFFAOYSA-N; KEGG C19016
TEPP (cpd20277): formula C8H20O7P2, charge 0, mass 290.0; SMILES CCOP(=O)(OCC)OP(=O)(OCC)OCC; InChIKey IDCBOTIENDVCBQ-UHFFFAOYSA-N; synonyms Tetraethyl pyrophosphate; KEGG C19017
Trichloronat (cpd20278): formula C10H12Cl3O2PS, charge 0, mass 332.0; SMILES CCOP(=S)(CC)Oc1cc(Cl)c(Cl)cc1Cl; InChIKey ANIAQSUBRGXWLS-UHFFFAOYSA-N; KEGG C19018
Aramite (cpd20279): formula C15H23ClO4S, charge 0, mass 334.0; SMILES CC(COc1ccc(C(C)(C)C)cc1)OS(=O)OCCCl; InChIKey YKFRAOGHWKADFJ-UHFFFAOYSA-N; KEGG C19019
Azothoate (cpd20280): formula C14H14ClN2O3PS, charge 0, mass 356.0; SMILES COP(=S)(OC)Oc1ccc(/N=N/c2ccc(Cl)cc2)cc1; InChIKey DCEAEHHJGXAROU-WUKNDPDISA-N; KEGG C19020
Benzoximate (cpd20281): formula C18H18ClNO5, charge 0, mass 363.0; SMILES CCN(OC(=O)c1ccccc1)C(=O)c1c(OC)ccc(Cl)c1OC; InChIKey HOERQTQCTISLFR-UHFFFAOYSA-N; KEGG C19021
Binapacryl (cpd20282): formula C15H18N2O6, charge 0, mass 322.0; SMILES CCC(C)c1cc([N+](=O)[O-])cc([N+](=O)[O-])c1OC(=O)C=C(C)C; InChIKey ZRDUSMYWDRPZRM-UHFFFAOYSA-N; KEGG C19022
Chlorfenethol (cpd20283): formula C14H12Cl2O, charge 0, mass 266.0; SMILES CC(O)(c1ccc(Cl)cc1)c1ccc(Cl)cc1; InChIKey URYAFVKLYSEINW-UHFFFAOYSA-N; KEGG C19023
Chlorfenson (cpd20284): formula C12H8Cl2O3S, charge 0, mass 302.0; SMILES O=S(=O)(Oc1ccc(Cl)cc1)c1ccc(Cl)cc1; InChIKey RZXLPPRPEOUENN-UHFFFAOYSA-N; KEGG C19024
Chlorfensulphide (cpd20285): formula C12H6Cl4N2S, charge 0, mass 350.0; SMILES Clc1ccc(S/N=N/c2cc(Cl)c(Cl)cc2Cl)cc1; InChIKey JKVBWACRUUUEAR-ISLYRVAYSA-N; synonyms Azosulfide; KEGG C19025
Chloromethiuron (cpd20286): formula C10H13ClN2S, charge 0, mass 228.0; SMILES Cc1cc(Cl)ccc1NC(=S)N(C)C; InChIKey IBZZDPVVVSNQOY-UHFFFAOYSA-N; KEGG C19026
Chloropropylate (cpd20287): formula C17H16Cl2O3, charge 0, mass 338.0; SMILES CC(C)OC(=O)C(O)(c1ccc(Cl)cc1)c1ccc(Cl)cc1; InChIKey AXGUBXVWZBFQGA-UHFFFAOYSA-N; KEGG C19027
Dialifor (cpd20288): formula C14H17ClNO4PS2, charge 0, mass 393.0; SMILES CCOP(=S)(OCC)SC(CCl)N1C(=O)c2ccccc2C1=O; InChIKey MUMQYXACQUZOFP-UHFFFAOYSA-N; KEGG C19028
Fenazaflor (cpd20289): formula C15H7Cl2F3N2O2, charge 0, mass 374.0; SMILES O=C(Oc1ccccc1)n1c(C(F)(F)F)nc2cc(Cl)c(Cl)cc21; InChIKey ISVQSVPUDBVFFU-UHFFFAOYSA-N; synonyms Tarzol; KEGG C19029
Fenson (cpd20290): formula C12H9ClO3S, charge 0, mass 268.0; SMILES O=S(=O)(Oc1ccc(Cl)cc1)c1ccccc1; InChIKey SPJOZZSIXXJYBT-UHFFFAOYSA-N; KEGG C19030
Fluenetil (cpd20291): formula C16H15FO2, charge 0, mass 258.0; SMILES O=C(Cc1ccc(-c2ccccc2)cc1)OCCF; InChIKey XAERLJMOUYEBAB-UHFFFAOYSA-N; KEGG C19031
Tetrasul (cpd20292): formula C12H6Cl4S, charge 0, mass 322.0; SMILES Clc1ccc(Sc2cc(Cl)c(Cl)cc2Cl)cc1; InChIKey QUWSDLYBOVGOCW-UHFFFAOYSA-N; KEGG C19032
1,2-Dichloropropane (cpd20294): formula C3H6Cl2, charge 0, mass 112.0; SMILES CC(Cl)CCl; InChIKey KNKRKFALVUDBJE-UHFFFAOYSA-N; KEGG C19034
Diamidafos (cpd20295): formula C8H13N2O2P, charge 0, mass 200.0; SMILES CNP(=O)(NC)Oc1ccccc1; InChIKey ZKIBFASDNPOJFP-UHFFFAOYSA-N; synonyms Nellite; KEGG C19035
Thionazin (cpd20296): formula C8H13N2O3PS, charge 0, mass 248.0; SMILES CCOP(=S)(OCC)Oc1cnccn1; InChIKey IRVDMKJLOCGUBJ-UHFFFAOYSA-N; KEGG C19036
Chloromebuform (cpd20297): formula C13H20ClN2, charge 1, mass 238.0; SMILES CCCCN(C)/C=[NH+]/c1ccc(Cl)cc1C; InChIKey OUDYXRYNDPEKLK-XNTDXEJSSA-O; KEGG C19037
Dinex (cpd20298): formula C12H13N2O5, charge -1, mass 266.0; SMILES O=[N+]([O-])c1cc(C2CCCCC2)c([O-])c([N+](=O)[O-])c1; InChIKey QJYHUJAGJUHXJN-UHFFFAOYSA-M; KEGG C19038
Malonoben (cpd20299): formula C18H22N2O, charge 0, mass 282.0; SMILES CC(C)(C)c1cc(C=C(C#N)C#N)cc(C(C)(C)C)c1O; InChIKey MZOPWQKISXCCTP-UHFFFAOYSA-N; KEGG C19039
Sodium hexafluorosilicate (cpd20300): formula F6Na2Si, charge 0; SMILES F[Si-2](F)(F)(F)(F)F.[Na+].[Na+]; InChIKey TWGUZEUZLCYTCG-UHFFFAOYSA-N; KEGG C19040
Flubenzimine (cpd20301): formula C17H10F6N4S, charge 0, mass 416.0; SMILES FC(F)(F)/N=C1\S/C(=N\C(F)(F)F)N(c2ccccc2)\C1=N\c1ccccc1; InChIKey KVKHBPGBGOVMBN-PWLVHAGJSA-N; KEGG C19041
Kinoprene (cpd20302): formula C18H28O2, charge 0, mass 276.0; SMILES C#CCOC(=O)/C=C(C)/C=C/CC(C)CCCC(C)C; InChIKey FZRBKIRIBLNOAM-WHVZTFIZSA-N; KEGG C19042
Allidochlor (cpd20303): formula C8H12ClNO, charge 0, mass 173.0; SMILES C=CCN(CC=C)C(=O)CCl; InChIKey MDBGGTQNNUOQRC-UHFFFAOYSA-N; KEGG C19043
Benzoylprop-ethyl (cpd20304): formula C18H17Cl2NO3, charge 0, mass 365.0; SMILES CCOC(=O)C(C)N(C(=O)c1ccccc1)c1ccc(Cl)c(Cl)c1; InChIKey SLCGUGMPSUYJAY-UHFFFAOYSA-N; KEGG C19044
Butenachlor (cpd20305): formula C17H24ClNO2, charge 0, mass 309.0; SMILES C/C=C/COCN(C(=O)CCl)c1c(CC)cccc1CC; InChIKey HZDIJTXDRLNTIS-QPJJXVBHSA-N; KEGG C19045
Chloranocryl (cpd20306): formula C10H9Cl2NO, charge 0, mass 229.0; SMILES C=C(C)C(=O)Nc1ccc(Cl)c(Cl)c1; InChIKey VCBRBUKGTWLJOB-UHFFFAOYSA-N; KEGG C19046